Network: HSV VP11/12 to PI3K signaling pathway
KEGG network element N00583, Homo sapiens
Type: Pathogen

Definition
VP11/12 -> PI3K

Steps
(1) VP11/12 (UL46) activates PI3K (PIK3CA, PIK3CB, PIK3CD).

Perturbants
* K23212 (VP11/12)  UL46; HSV tegument protein VP11/12

Genes
* PIK3CA; phosphatidylinositol-4,5-bisphosphate 3-kinase catalytic subunit alpha (GeneID 5290)
* PIK3CB; phosphatidylinositol-4,5-bisphosphate 3-kinase catalytic subunit beta (GeneID 5291)
* PIK3CD; phosphatidylinositol-4,5-bisphosphate 3-kinase catalytic subunit delta (GeneID 5293)

Network maps
* Herpes simplex virus 1 (HSV-1) (nt06168)

Pathways
* Herpes simplex virus 1 infection (hsa05168)

Diseases
* Herpes simplex virus infection (H00365)

References
* Wagner MJ and Smiley JR. Herpes simplex virus requires VP11/12 to activate Src family kinase-phosphoinositide 3-kinase-Akt signaling. J Virol 85:2803-12 (2011) doi:10.1128/JVI.01877-10
* Vink EI et al. Subversion of Host Responses to Energy Insufficiency by Us3 Supports Herpes Simplex Virus 1 Replication during Stress. J Virol 91:e00295-17 (2017) doi:10.1128/JVI.00295-17
* Liu X and Cohen JI. The role of PI3K/Akt in human herpesvirus infection: From the bench to the bedside. Virology 479-480:568-77 (2015) doi:10.1016/j.virol.2015.02.040
